# GUCY1B1
Organism: Homo sapiens
Identifier: Q02153
Protein name: Guanylate cyclase soluble subunit beta-1

Regulation collected from pathway and interaction resources:
1. SRC (Proto-oncogene tyrosine-protein kinase Src) acts on GUCY1B1 [PhosphoSite, iPTMnet; PMID 16079134]
2. Signalling regulators without a cited paper, each activates GUCY1B1: NPPA [Cui2007, Wang]
3. AR (Androgen receptor) regulates transcription of GUCY1B1 [HTRIdb; PMID 20610535]
4. GFI1 (Zinc finger protein Gfi-1) induces transcription of GUCY1B1 [ExTRI, TRRUST, DoRothEA confidence D; PMID 14504408]
5. NFIC (Nuclear factor 1 C-type) induces transcription of GUCY1B1 [RegNetwork, TRED, TRRUST, DoRothEA confidence A; PMID 14504408]
6. Phosphorylation at Tyr192 by SRC [PhosphoSite]
7. Binding partners, no direction known: GUCY1A1 [HINT, IntAct; PMID 1683630, 23505436, 24669844, 31514202, 33961781, 34535643, 36972843]; GUCY1A2 [BioGRID, HINT, HPRD; PMID 11572861, 1683630, 33961781]

Intercellular roles and location: intracellular